One subsystem of OptFlux repository model AraGEM, a genome-scale metabolic model of Arabidopsis thaliana: 54 reactions and 115 genes.

1. C-8,7 sterol isomerase, EC 5.3.3.5
   4alpha-Methylcholesta-8-en-3beta-ol -> Methostenol  (cytosol)
   Genes: HYD1 [AT1G20050]

2. phytoene dehydrogenase, chloroplast / phytoene desaturase (PDS), EC 1.14.99.-
   Phytoene -> Phytofluene + Hydrogen  (cytosol)
   Genes: PDS3 [AT4G14210]

3. phytoene dehydrogenase, chloroplast / phytoene desaturase (PDS), EC 1.14.99.-
   Phytofluene <-> zeta-Carotene  (cytosol)
   Genes: PDS3 [AT4G14210]

4. zeta-carotene desaturase (ZDS1) / carotene 7,8-desaturase, EC 1.14.99.30
   zeta-Carotene -> Neurosporene + Hydrogen  (cytosol)
   Genes: ZDS [AT3G04870]

5. zeta-carotene desaturase (ZDS1) / carotene 7,8-desaturase, EC 1.14.99.30
   Neurosporene + Reduced acceptor + Oxygen_c -> Lycopene + Acceptor + 2 H2O_c  (cytosol)
   Genes: ZDS [AT3G04870]

6. lycopene beta cyclase (LYC), EC 1.14.-.-
   Neurosporene + Acceptor + H+_c -> beta-Zeacarotene + Reduced acceptor  (cytosol)
   Genes: CYP78A8 [AT1G01190] or CYP86A4 [AT1G01600] or CYP77B1 [AT1G11600] or CYP71A18 [AT1G11610] or CYP71B28 [AT1G13090] or CYP71B29 [AT1G13100] or CYP78A5 [AT1G13710] or CYP71A12 [AT2G30750] or CYP71A13 [AT2G30770] or LYC [AT3G10230] or CYP90D1 [AT3G13730] or CYP71B16 [AT3G26150] or CYP71B17 [AT3G26160] or CYP71B19 [AT3G26170] or CYP71B21 [AT3G26190] or CYP71B22 [AT3G26200] or CYP71B23 [AT3G26210] or CYP71B3 [AT3G26220] or CYP71B24 [AT3G26230] or CYP71B25 [AT3G26270] or CYP71B4 [AT3G26280] or CYP71B26 [AT3G26290] or CYP71B34 [AT3G26300] or CYP71B35 [AT3G26310] or CYP71B36 [AT3G26320] or PAD3 [AT3G26830] or BR6OX2 [AT3G30180] or CYP71B38 [AT3G44250] or BT2 [AT3G48360] or CYP76G1 [AT3G52970] or CYP71B5 [AT3G53280] or CYP71B30P [AT3G53290] or CYP71B31 [AT3G53300] or CYP94D2 [AT3G56630] or DES-1-LIKE [AT4G04930] or CYP71A19 [AT4G13290] or CYP71A20 [AT4G13310] or CYP705A2 [AT4G15350] or CYP705A3 [AT4G15360] or CYP82C4 [AT4G31940] or FAH1 [AT4G36220] or ROT3 [AT4G36380] or CYP81H1 [AT4G37310] or CYP81D5 [AT4G37320] or CYP81D4 [AT4G37330] or CYP81D3 [AT4G37340] or CYP81D2 [AT4G37360] or CYP81D8 [AT4G37370] or CYP81F3 [AT4G37400] or CYP81F4 [AT4G37410] or CYP91A2 [AT4G37430] or CYP84A4 [AT5G04330] or CYP77A9 [AT5G04630] or CYP77A4 [AT5G04660] or CPD [AT5G05690] or CYP78A7 [AT5G09970] or CYP86B1 [AT5G23190] or CYP71A15 [AT5G24950] or CYP71A14 [AT5G24960] or CYP71B11 [AT5G25120] or CYP71B12 [AT5G25130] or CYP71B13 [AT5G25140] or CYP71B14 [AT5G25180] or CYP81D1 [AT5G36220] or BR6OX1 [AT5G38970] or CYP71A16 [AT5G42590] or CYP96A4 [AT5G52320] or LUT2 [AT5G57030] or CYP81F2 [AT5G57220] or CYP71B10 [AT5G57260] or CYP86A1 [AT5G58860]

7. lycopene beta cyclase (LYC), EC 1.14.-.-
   gamma-Carotene + Reduced acceptor + H+_c -> beta-Carotene + Acceptor  (cytosol)
   Genes: CYP78A8 [AT1G01190] or CYP86A4 [AT1G01600] or CYP77B1 [AT1G11600] or CYP71A18 [AT1G11610] or CYP71B28 [AT1G13090] or CYP71B29 [AT1G13100] or CYP78A5 [AT1G13710] or CYP71A12 [AT2G30750] or CYP71A13 [AT2G30770] or LYC [AT3G10230] or CYP90D1 [AT3G13730] or CYP71B16 [AT3G26150] or CYP71B17 [AT3G26160] or CYP71B19 [AT3G26170] or CYP71B21 [AT3G26190] or CYP71B22 [AT3G26200] or CYP71B23 [AT3G26210] or CYP71B3 [AT3G26220] or CYP71B24 [AT3G26230] or CYP71B25 [AT3G26270] or CYP71B4 [AT3G26280] or CYP71B26 [AT3G26290] or CYP71B34 [AT3G26300] or CYP71B35 [AT3G26310] or CYP71B36 [AT3G26320] or PAD3 [AT3G26830] or BR6OX2 [AT3G30180] or CYP71B38 [AT3G44250] or BT2 [AT3G48360] or CYP76G1 [AT3G52970] or CYP71B5 [AT3G53280] or CYP71B30P [AT3G53290] or CYP71B31 [AT3G53300] or CYP94D2 [AT3G56630] or DES-1-LIKE [AT4G04930] or CYP71A19 [AT4G13290] or CYP71A20 [AT4G13310] or CYP705A2 [AT4G15350] or CYP705A3 [AT4G15360] or CYP82C4 [AT4G31940] or FAH1 [AT4G36220] or ROT3 [AT4G36380] or CYP81H1 [AT4G37310] or CYP81D5 [AT4G37320] or CYP81D4 [AT4G37330] or CYP81D3 [AT4G37340] or CYP81D2 [AT4G37360] or CYP81D8 [AT4G37370] or CYP81F3 [AT4G37400] or CYP81F4 [AT4G37410] or CYP91A2 [AT4G37430] or CYP84A4 [AT5G04330] or CYP77A9 [AT5G04630] or CYP77A4 [AT5G04660] or CPD [AT5G05690] or CYP78A7 [AT5G09970] or CYP86B1 [AT5G23190] or CYP71A15 [AT5G24950] or CYP71A14 [AT5G24960] or CYP71B11 [AT5G25120] or CYP71B12 [AT5G25130] or CYP71B13 [AT5G25140] or CYP71B14 [AT5G25180] or CYP81D1 [AT5G36220] or BR6OX1 [AT5G38970] or CYP71A16 [AT5G42590] or CYP96A4 [AT5G52320] or LUT2 [AT5G57030] or CYP81F2 [AT5G57220] or CYP71B10 [AT5G57260] or CYP86A1 [AT5G58860]

8. zeta-carotene desaturase (ZDS1) / carotene 7,8-desaturase, EC 1.14.99.30
   beta-Zeacarotene + Acceptor -> gamma-Carotene + Hydrogen + Reduced acceptor  (cytosol)
   Genes: ZDS [AT3G04870]

9. lycopene beta cyclase (LYC), EC 1.14.-.-
   Lycopene <-> gamma-Carotene  (cytosol)
   Genes: CYP78A8 [AT1G01190] or CYP86A4 [AT1G01600] or CYP77B1 [AT1G11600] or CYP71A18 [AT1G11610] or CYP71B28 [AT1G13090] or CYP71B29 [AT1G13100] or CYP78A5 [AT1G13710] or CYP71A12 [AT2G30750] or CYP71A13 [AT2G30770] or LYC [AT3G10230] or CYP90D1 [AT3G13730] or CYP71B16 [AT3G26150] or CYP71B17 [AT3G26160] or CYP71B19 [AT3G26170] or CYP71B21 [AT3G26190] or CYP71B22 [AT3G26200] or CYP71B23 [AT3G26210] or CYP71B3 [AT3G26220] or CYP71B24 [AT3G26230] or CYP71B25 [AT3G26270] or CYP71B4 [AT3G26280] or CYP71B26 [AT3G26290] or CYP71B34 [AT3G26300] or CYP71B35 [AT3G26310] or CYP71B36 [AT3G26320] or PAD3 [AT3G26830] or BR6OX2 [AT3G30180] or CYP71B38 [AT3G44250] or BT2 [AT3G48360] or CYP76G1 [AT3G52970] or CYP71B5 [AT3G53280] or CYP71B30P [AT3G53290] or CYP71B31 [AT3G53300] or CYP94D2 [AT3G56630] or DES-1-LIKE [AT4G04930] or CYP71A19 [AT4G13290] or CYP71A20 [AT4G13310] or CYP705A2 [AT4G15350] or CYP705A3 [AT4G15360] or CYP82C4 [AT4G31940] or FAH1 [AT4G36220] or ROT3 [AT4G36380] or CYP81H1 [AT4G37310] or CYP81D5 [AT4G37320] or CYP81D4 [AT4G37330] or CYP81D3 [AT4G37340] or CYP81D2 [AT4G37360] or CYP81D8 [AT4G37370] or CYP81F3 [AT4G37400] or CYP81F4 [AT4G37410] or CYP91A2 [AT4G37430] or CYP84A4 [AT5G04330] or CYP77A9 [AT5G04630] or CYP77A4 [AT5G04660] or CPD [AT5G05690] or CYP78A7 [AT5G09970] or CYP86B1 [AT5G23190] or CYP71A15 [AT5G24950] or CYP71A14 [AT5G24960] or CYP71B11 [AT5G25120] or CYP71B12 [AT5G25130] or CYP71B13 [AT5G25140] or CYP71B14 [AT5G25180] or CYP81D1 [AT5G36220] or BR6OX1 [AT5G38970] or CYP71A16 [AT5G42590] or CYP96A4 [AT5G52320] or LUT2 [AT5G57030] or CYP81F2 [AT5G57220] or CYP71B10 [AT5G57260] or CYP86A1 [AT5G58860]

10. lycopene epsilon cyclase, EC 1.14.-.-
   gamma-Carotene -> alpha-Carotene  (cytosol)
   Genes: CYP78A8 [AT1G01190] or CYP86A4 [AT1G01600] or CYP77B1 [AT1G11600] or CYP71A18 [AT1G11610] or CYP71B28 [AT1G13090] or CYP71B29 [AT1G13100] or CYP78A5 [AT1G13710] or CYP71A12 [AT2G30750] or CYP71A13 [AT2G30770] or LYC [AT3G10230] or CYP90D1 [AT3G13730] or CYP71B16 [AT3G26150] or CYP71B17 [AT3G26160] or CYP71B19 [AT3G26170] or CYP71B21 [AT3G26190] or CYP71B22 [AT3G26200] or CYP71B23 [AT3G26210] or CYP71B3 [AT3G26220] or CYP71B24 [AT3G26230] or CYP71B25 [AT3G26270] or CYP71B4 [AT3G26280] or CYP71B26 [AT3G26290] or CYP71B34 [AT3G26300] or CYP71B35 [AT3G26310] or CYP71B36 [AT3G26320] or PAD3 [AT3G26830] or BR6OX2 [AT3G30180] or CYP71B38 [AT3G44250] or BT2 [AT3G48360] or CYP76G1 [AT3G52970] or CYP71B5 [AT3G53280] or CYP71B30P [AT3G53290] or CYP71B31 [AT3G53300] or CYP94D2 [AT3G56630] or DES-1-LIKE [AT4G04930] or CYP71A19 [AT4G13290] or CYP71A20 [AT4G13310] or CYP705A2 [AT4G15350] or CYP705A3 [AT4G15360] or CYP82C4 [AT4G31940] or FAH1 [AT4G36220] or ROT3 [AT4G36380] or CYP81H1 [AT4G37310] or CYP81D5 [AT4G37320] or CYP81D4 [AT4G37330] or CYP81D3 [AT4G37340] or CYP81D2 [AT4G37360] or CYP81D8 [AT4G37370] or CYP81F3 [AT4G37400] or CYP81F4 [AT4G37410] or CYP91A2 [AT4G37430] or CYP84A4 [AT5G04330] or CYP77A9 [AT5G04630] or CYP77A4 [AT5G04660] or CPD [AT5G05690] or CYP78A7 [AT5G09970] or CYP86B1 [AT5G23190] or CYP71A15 [AT5G24950] or CYP71A14 [AT5G24960] or CYP71B11 [AT5G25120] or CYP71B12 [AT5G25130] or CYP71B13 [AT5G25140] or CYP71B14 [AT5G25180] or CYP81D1 [AT5G36220] or BR6OX1 [AT5G38970] or CYP71A16 [AT5G42590] or CYP96A4 [AT5G52320] or LUT2 [AT5G57030] or CYP81F2 [AT5G57220] or CYP71B10 [AT5G57260] or CYP86A1 [AT5G58860]

11. lycopene epsilon cyclase, EC 1.14.-.-
   Lycopene -> delta-Carotene  (cytosol)
   Genes: CYP78A8 [AT1G01190] or CYP86A4 [AT1G01600] or CYP77B1 [AT1G11600] or CYP71A18 [AT1G11610] or CYP71B28 [AT1G13090] or CYP71B29 [AT1G13100] or CYP78A5 [AT1G13710] or CYP71A12 [AT2G30750] or CYP71A13 [AT2G30770] or LYC [AT3G10230] or CYP90D1 [AT3G13730] or CYP71B16 [AT3G26150] or CYP71B17 [AT3G26160] or CYP71B19 [AT3G26170] or CYP71B21 [AT3G26190] or CYP71B22 [AT3G26200] or CYP71B23 [AT3G26210] or CYP71B3 [AT3G26220] or CYP71B24 [AT3G26230] or CYP71B25 [AT3G26270] or CYP71B4 [AT3G26280] or CYP71B26 [AT3G26290] or CYP71B34 [AT3G26300] or CYP71B35 [AT3G26310] or CYP71B36 [AT3G26320] or PAD3 [AT3G26830] or BR6OX2 [AT3G30180] or CYP71B38 [AT3G44250] or BT2 [AT3G48360] or CYP76G1 [AT3G52970] or CYP71B5 [AT3G53280] or CYP71B30P [AT3G53290] or CYP71B31 [AT3G53300] or CYP94D2 [AT3G56630] or DES-1-LIKE [AT4G04930] or CYP71A19 [AT4G13290] or CYP71A20 [AT4G13310] or CYP705A2 [AT4G15350] or CYP705A3 [AT4G15360] or CYP82C4 [AT4G31940] or FAH1 [AT4G36220] or ROT3 [AT4G36380] or CYP81H1 [AT4G37310] or CYP81D5 [AT4G37320] or CYP81D4 [AT4G37330] or CYP81D3 [AT4G37340] or CYP81D2 [AT4G37360] or CYP81D8 [AT4G37370] or CYP81F3 [AT4G37400] or CYP81F4 [AT4G37410] or CYP91A2 [AT4G37430] or CYP84A4 [AT5G04330] or CYP77A9 [AT5G04630] or CYP77A4 [AT5G04660] or CPD [AT5G05690] or CYP78A7 [AT5G09970] or CYP86B1 [AT5G23190] or CYP71A15 [AT5G24950] or CYP71A14 [AT5G24960] or CYP71B11 [AT5G25120] or CYP71B12 [AT5G25130] or CYP71B13 [AT5G25140] or CYP71B14 [AT5G25180] or CYP81D1 [AT5G36220] or BR6OX1 [AT5G38970] or CYP71A16 [AT5G42590] or CYP96A4 [AT5G52320] or LUT2 [AT5G57030] or CYP81F2 [AT5G57220] or CYP71B10 [AT5G57260] or CYP86A1 [AT5G58860]

12. lycopene beta cyclase (LYC), EC 1.14.-.-
   delta-Carotene -> alpha-Carotene  (cytosol)
   Genes: CYP78A8 [AT1G01190] or CYP86A4 [AT1G01600] or CYP77B1 [AT1G11600] or CYP71A18 [AT1G11610] or CYP71B28 [AT1G13090] or CYP71B29 [AT1G13100] or CYP78A5 [AT1G13710] or CYP71A12 [AT2G30750] or CYP71A13 [AT2G30770] or LYC [AT3G10230] or CYP90D1 [AT3G13730] or CYP71B16 [AT3G26150] or CYP71B17 [AT3G26160] or CYP71B19 [AT3G26170] or CYP71B21 [AT3G26190] or CYP71B22 [AT3G26200] or CYP71B23 [AT3G26210] or CYP71B3 [AT3G26220] or CYP71B24 [AT3G26230] or CYP71B25 [AT3G26270] or CYP71B4 [AT3G26280] or CYP71B26 [AT3G26290] or CYP71B34 [AT3G26300] or CYP71B35 [AT3G26310] or CYP71B36 [AT3G26320] or PAD3 [AT3G26830] or BR6OX2 [AT3G30180] or CYP71B38 [AT3G44250] or BT2 [AT3G48360] or CYP76G1 [AT3G52970] or CYP71B5 [AT3G53280] or CYP71B30P [AT3G53290] or CYP71B31 [AT3G53300] or CYP94D2 [AT3G56630] or DES-1-LIKE [AT4G04930] or CYP71A19 [AT4G13290] or CYP71A20 [AT4G13310] or CYP705A2 [AT4G15350] or CYP705A3 [AT4G15360] or CYP82C4 [AT4G31940] or FAH1 [AT4G36220] or ROT3 [AT4G36380] or CYP81H1 [AT4G37310] or CYP81D5 [AT4G37320] or CYP81D4 [AT4G37330] or CYP81D3 [AT4G37340] or CYP81D2 [AT4G37360] or CYP81D8 [AT4G37370] or CYP81F3 [AT4G37400] or CYP81F4 [AT4G37410] or CYP91A2 [AT4G37430] or CYP84A4 [AT5G04330] or CYP77A9 [AT5G04630] or CYP77A4 [AT5G04660] or CPD [AT5G05690] or CYP78A7 [AT5G09970] or CYP86B1 [AT5G23190] or CYP71A15 [AT5G24950] or CYP71A14 [AT5G24960] or CYP71B11 [AT5G25120] or CYP71B12 [AT5G25130] or CYP71B13 [AT5G25140] or CYP71B14 [AT5G25180] or CYP81D1 [AT5G36220] or BR6OX1 [AT5G38970] or CYP71A16 [AT5G42590] or CYP96A4 [AT5G52320] or LUT2 [AT5G57030] or CYP81F2 [AT5G57220] or CYP71B10 [AT5G57260] or CYP86A1 [AT5G58860]

13. lycopene epsilon cyclase, EC 1.14.-.-
   Neurosporene -> alpha-Zeacarotene  (cytosol)
   Genes: CYP78A8 [AT1G01190] or CYP86A4 [AT1G01600] or CYP77B1 [AT1G11600] or CYP71A18 [AT1G11610] or CYP71B28 [AT1G13090] or CYP71B29 [AT1G13100] or CYP78A5 [AT1G13710] or CYP71A12 [AT2G30750] or CYP71A13 [AT2G30770] or LYC [AT3G10230] or CYP90D1 [AT3G13730] or CYP71B16 [AT3G26150] or CYP71B17 [AT3G26160] or CYP71B19 [AT3G26170] or CYP71B21 [AT3G26190] or CYP71B22 [AT3G26200] or CYP71B23 [AT3G26210] or CYP71B3 [AT3G26220] or CYP71B24 [AT3G26230] or CYP71B25 [AT3G26270] or CYP71B4 [AT3G26280] or CYP71B26 [AT3G26290] or CYP71B34 [AT3G26300] or CYP71B35 [AT3G26310] or CYP71B36 [AT3G26320] or PAD3 [AT3G26830] or BR6OX2 [AT3G30180] or CYP71B38 [AT3G44250] or BT2 [AT3G48360] or CYP76G1 [AT3G52970] or CYP71B5 [AT3G53280] or CYP71B30P [AT3G53290] or CYP71B31 [AT3G53300] or CYP94D2 [AT3G56630] or DES-1-LIKE [AT4G04930] or CYP71A19 [AT4G13290] or CYP71A20 [AT4G13310] or CYP705A2 [AT4G15350] or CYP705A3 [AT4G15360] or CYP82C4 [AT4G31940] or FAH1 [AT4G36220] or ROT3 [AT4G36380] or CYP81H1 [AT4G37310] or CYP81D5 [AT4G37320] or CYP81D4 [AT4G37330] or CYP81D3 [AT4G37340] or CYP81D2 [AT4G37360] or CYP81D8 [AT4G37370] or CYP81F3 [AT4G37400] or CYP81F4 [AT4G37410] or CYP91A2 [AT4G37430] or CYP84A4 [AT5G04330] or CYP77A9 [AT5G04630] or CYP77A4 [AT5G04660] or CPD [AT5G05690] or CYP78A7 [AT5G09970] or CYP86B1 [AT5G23190] or CYP71A15 [AT5G24950] or CYP71A14 [AT5G24960] or CYP71B11 [AT5G25120] or CYP71B12 [AT5G25130] or CYP71B13 [AT5G25140] or CYP71B14 [AT5G25180] or CYP81D1 [AT5G36220] or BR6OX1 [AT5G38970] or CYP71A16 [AT5G42590] or CYP96A4 [AT5G52320] or LUT2 [AT5G57030] or CYP81F2 [AT5G57220] or CYP71B10 [AT5G57260] or CYP86A1 [AT5G58860]

14. zeta-carotene desaturase (ZDS1) / carotene 7,8-desaturase, EC 1.14.99.30
   alpha-Zeacarotene -> delta-Carotene  (cytosol)
   Genes: ZDS [AT3G04870]

15. C-8,7 sterol isomerase, EC 5.3.3.5
   Zymosterol -> 5alpha-Cholesta-7,24-dien-3beta-ol  (cytosol)
   Genes: HYD1 [AT1G20050]

16. 4-diphosphocytidyl-2-C-methyl-D-erythritol kinase (CMK) (CDPMEK), EC 2.7.1.148
   4-(Cytidine 5'-diphospho)-2-C-methyl-D-erythritol + ATP_c -> 2-Phospho-4-(cytidine 5'-diphospho)-2-C-methyl-D-erythritol + ADP_c  (cytosol)
   Genes: CDPMEK [AT2G26930]

17. 1-deoxy-D-xylulose 5-phosphate synthase, putative / 1-deoxyxylulose-5-phosphate synthase, putative / DXP-synthase, putative, EC 2.2.1.7
   Pyruvate_c + (2R)-2-Hydroxy-3-(phosphonooxy)-propanal_c -> 1-Deoxy-D-xylulose 5-phosphate + CO2_c  (cytosol)
   Genes: DXPS1 [AT3G21500] or CLA1 [AT4G15560] or DXPS3 [AT5G11380]

18. 1-deoxy-D-xylulose 5-phosphate reductoisomerase (DXR), EC 1.1.1.267
   1-Deoxy-D-xylulose 5-phosphate + NADPH + H+_c -> 2-C-Methyl-D-erythritol 4-phosphate + NADP+  (cytosol)
   Genes: DXR [AT5G62790]

19. GcpE protein; nuclear gene for chloroplast product, EC 1.17.4.3
   2-C-Methyl-D-erythritol 2,4-cyclodiphosphate + Protein dithiol -> 1-Hydroxy-2-methyl-2-butenyl 4-diphosphate + H2O_c + Protein disulfide  (cytosol)
   Genes: HDS [AT5G60600]

20. LytB family protein, EC 1.17.1.2
   1-Hydroxy-2-methyl-2-butenyl 4-diphosphate + NADPH + H+_c -> Isopentenyl diphosphate + NADP+ + H2O_c  (cytosol)
   Genes: HDR [AT4G34350]

21. isopentenyl-diphosphate delta-isomerase II / isopentenyl diphosphate:dimethylallyl diphosphate isomerase II (IPP2), EC 5.3.3.2
   Isopentenyl diphosphate <-> Dimethylallyl diphosphate  (cytosol)
   Genes: IPP2 [AT3G02780] or IPP1 [AT5G16440]

22. geranylgeranyl pyrophosphate synthase, putative / GGPP synthetase, putative / farnesyltranstransferase, putative, EC 2.5.1.29
   Dimethylallyl diphosphate + Isopentenyl diphosphate -> Pyrophosphate_c + Geranyl diphosphate  (cytosol)
   Genes: GGPS2 [AT2G23800] or GGPS1 [AT4G36810]

23. geranylgeranyl pyrophosphate synthase, putative / GGPP synthetase, putative / farnesyltranstransferase, putative, EC 2.5.1.29
   Geranyl diphosphate + Isopentenyl diphosphate -> Pyrophosphate_c + trans,trans-Farnesyl diphosphate  (cytosol)
   Genes: GGPS2 [AT2G23800] or GGPS1 [AT4G36810]

24. farnesyl-diphosphate farnesyltransferase 1 / squalene synthase 1 (SQS1), EC 2.5.1.21
   2 trans,trans-Farnesyl diphosphate -> Pyrophosphate_c + Presqualene diphosphate + H+_c  (cytosol)
   Genes: SQS1 [AT4G34640] or SQS2 [AT4G34650]

25. 7-dehydrocholesterol reductase / 7-DHC reductase / sterol delta-7-reductase (ST7R) / dwarf5 protein (DWF5), EC 1.3.1.21
   Cholesta-5,7-dien-3beta-ol + NADH + H+_c -> Cholesterol + NAD+  (cytosol)
   Genes: DWF5 [AT1G50430]

26. 3-hydroxy-3-methylglutaryl-CoA reductase 1 / HMG-CoA reductase 1 (HMG1), EC 1.1.1.34
   (S)-3-Hydroxy-3-methylglutaryl-CoA + 2 NADPH + 2 H+_c -> (R)-Mevalonate + CoA_c + 2 NADP+  (cytosol)
   Genes: HMG1 [AT1G76490] or HMG2 [AT2G17370]

27. mevalonate kinase, EC 2.7.1.36
   ATP_c + (R)-Mevalonate -> ADP_c + (R)-5-Phosphomevalonate  (cytosol)
   Genes: MK [AT5G27450]

28. GHMP kinase family protein, EC 2.7.4.2
   ATP_c + (R)-5-Phosphomevalonate -> ADP_c + (R)-5-Diphosphomevalonate  (cytosol)
   Genes: AT1G31910

29. mevalonate diphosphate decarboxylase (MVD1), EC 4.1.1.33
   ATP_c + (R)-5-Diphosphomevalonate -> ADP_c + Orthophosphate_c + Isopentenyl diphosphate + CO2_c  (cytosol)
   Genes: MVD1 [AT2G38700] or AT3G54250

30. geranylgeranyl pyrophosphate synthase, putative / GGPP synthetase, putative / farnesyltranstransferase, putative, EC 2.5.1.29
   trans,trans-Farnesyl diphosphate + Isopentenyl diphosphate -> Pyrophosphate_c + Geranylgeranyl diphosphate  (cytosol)
   Genes: GGPS2 [AT2G23800] or GGPS1 [AT4G36810]

31. geranylgeranyl reductase, EC 1.3.1.-
   Geranylgeranyl diphosphate + 3 H+_c + 3 NADPH -> Phytyl diphosphate + 3 NADP+  (cytosol)
   Genes: AT1G74470

32. HPT1 (HOMOGENTISATE PHYTYLTRANSFERASE 1); prenyltransferase  [SP:Q8VWJ1_ARATH]
   Phytyl diphosphate + Homogentisate -> 2-Methyl-6-phytylquinol + Pyrophosphate_c + CO2_c  (cytosol)
   Genes: HPT1 [AT2G18950]

33. VTE1 (VITAMIN E DEFICIENT 1)  [SP:Q0WW11_ARATH TOCC_ARATH]
   2-Methyl-6-phytylquinol -> delta-Tocopherol  (cytosol)
   Genes: VTE1 [AT4G32770]

34. G-TMT (GAMMA-TOCOPHEROL METHYLTRANSFERASE), EC 2.1.1.95
   delta-Tocopherol + S-Adenosyl-L-methionine -> beta-Tocopherol + S-Adenosyl-L-homocysteine  (cytosol)
   Genes: G-TMT [AT1G64970]

35. farnesyl-diphosphate farnesyltransferase 1 / squalene synthase 1 (SQS1), EC 2.5.1.21
   Presqualene diphosphate + NADPH + H+_c -> Pyrophosphate_c + Squalene + NADP+  (cytosol)
   Genes: SQS1 [AT4G34640] or SQS2 [AT4G34650]

36. squalene monooxygenase, putative / squalene epoxidase, putative, EC 1.14.99.7
   Squalene + Oxygen_c + NADPH + H+_c -> (S)-2,3-Epoxysqualene + NADP+ + H2O_c  (cytosol)
   Genes: XF1 [AT1G58440] or SQE3 [AT4G37760]

37. lupeol synthase (LUP1) / 2,3-oxidosqualene-triterpenoid cyclase, EC 5.4.99.7
   (S)-2,3-Epoxysqualene -> Lanosterol  (cytosol)

38. lupeol synthase, putative / 2,3-oxidosqualene-triterpenoid cyclase, putative, EC 5.4.99.8
   (S)-2,3-Epoxysqualene -> Cycloartenol  (cytosol)
   Genes: LUP2 [AT1G78960] or CAS1 [AT2G07050] or LAS1 [AT3G45130] or PEN1 [AT4G15340] or PEN3 [AT5G36150] or MRN1 [AT5G42600]

39. SMT1 (STEROL METHYLTRANSFERASE 1), EC 2.1.1.41
   Cycloartenol + S-Adenosyl-L-methionine -> 24-Methylenecycloartanol + S-Adenosyl-L-homocysteine  (cytosol)
   Genes: SMT1 [AT5G13710]

40. DWF1 (DIMINUTO 1), catalytic, EC 1.3.1.72
   Desmosterol + H+_c + NADPH -> Cholesterol + NADP+  (cytosol)
   Genes: DWF1 [AT3G19820]

41. FK (FACKEL); delta14-sterol reductase, EC 1.3.1.70
   4alpha-Methyl-5alpha-ergosta-8,14,24(28)-trien-3beta-ol + NADPH + H+_c -> 4alpha-Methylfecosterol + NADP+  (cytosol)
   Genes: FK [AT3G52940]

42. HYD1 (Hydra 1), EC 5.3.3.5
   4alpha-Methylfecosterol -> 24-Methylene lophenol  (cytosol)
   Genes: HYD1 [AT1G20050]

43. DWF1 (DIMINUTO 1); catalytic, EC 1.3.1.72
   Isofucosterol + NADPH + H+_c -> Sitosterol + NADP+  (cytosol)
   Genes: DWF1 [AT3G19820]

44. CYP710A3 (cytochrome P450, family 710, subfamily A, polypeptide 3); oxygen binding  [SP:Q9ZV29_ARATH]
   Sitosterol -> Stigmasterol  (cytosol)
   Genes: CYP710A3 [AT2G28850] or CYP710A4 [AT2G28860] or CYP710A2 [AT2G34490] or CYP710A1 [AT2G34500]

45. DWF1 (DIMINUTO 1); catalytic, EC 1.3.1.72
   24-Methylenecholesterol + NADPH + H+_c -> Campesterol + NADP+  (cytosol)
   Genes: DWF1 [AT3G19820]

46. DWF1 (DIMINUTO 1); catalytic, EC 1.3.1.72
   Zymosterol + NADPH + H+_c -> 5alpha-Cholest-8-en-3beta-ol + NADP+  (cytosol)
   Genes: DWF1 [AT3G19820]

47. DWF1 (DIMINUTO 1); catalytic, EC 1.3.1.72
   14-Demethyllanosterol + NADPH + H+_c -> 4,4-Dimethyl-5alpha-cholesta-8-en-3beta-ol + NADP+  (cytosol)
   Genes: DWF1 [AT3G19820]

48. DWF1 (DIMINUTO 1); catalytic, EC 1.3.1.72
   7-Dehydrodesmosterol + NADPH + H+_c -> Cholesta-5,7-dien-3beta-ol + NADP+  (cytosol)
   Genes: DWF1 [AT3G19820]

49. SMO2-2 (sterol 4-alpha-methyl-oxidase 2); C-4 methylsterol oxidase, EC 1.14.13.72
   14-Demethyllanosterol + 3 NADPH + 3 H+_c + 3 Oxygen_c -> 4alpha-Methylzymosterol-4-carboxylate + 3 NADP+ + 4 H2O_c  (cytosol)
   Genes: SMO2-1 [AT1G07420]

50. STE1 (STEROL 1); C-5 sterol desaturase, EC 1.14.21.6
   delta7-Avenasterol -> 5-Dehydroavenasterol  (cytosol)
   Genes: STE1 [AT3G02580]

51. DWF5 (DWARF 5); sterol delta7 reductase, EC 1.3.1.21
   5-Dehydroavenasterol -> Isofucosterol  (cytosol)
   Genes: DWF5 [AT1G50430]

52. STE1 (STEROL 1); C-5 sterol desaturase, EC 1.14.21.6
   Episterol -> 5-Dehydroepisterol  (cytosol)
   Genes: STE1 [AT3G02580]

53. DWF5 (DWARF 5); sterol delta7 reductase, EC 1.3.1.21
   5-Dehydroepisterol -> 24-Methylenecholesterol  (cytosol)
   Genes: DWF5 [AT1G50430]

54. VTE1 (VITAMIN E DEFICIENT 1)  [SP:Q0WW11_ARATH TOCC_ARATH]
   2,3-Dimethyl-5-phytylquinol -> gamma-Tocopherol  (cytosol)
   Genes: VTE1 [AT4G32770]

Subsystem: Biosynthesis of steroids